Participants:
- L-seryl-[protein]: GENERIC:9863; reactive part L-serine residue (CHEBI:29999)
- tetradecanoyl-CoA [myristoyl-CoA(4−)]: CHEBI:57385; formula C35H58N7O17P3S, charge -4; SMILES CCCCCCCCCCCCCC(=O)SCCNC(=O)CCNC(=O)[C@H](O)C(C)(C)COP(=O)([O-])OP(=O)([O-])OC[C@H]1O[C@@H](n2cnc3c(N)ncnc32)[C@H](O)[C@@H]1OP(=O)([O-])[O-]
- O-tetradecanoyl-L-seryl-[protein]: GENERIC:17467; reactive part O-tetradecanoyl-L-serine residue (CHEBI:177293)
- CoA [coenzyme A(4−)]: CHEBI:57287; formula C21H32N7O16P3S, charge -4; SMILES CC(C)(COP(=O)([O-])OP(=O)([O-])OC[C@H]1O[C@@H](n2cnc3c(N)ncnc32)[C@H](O)[C@@H]1OP(=O)([O-])[O-])[C@@H](O)C(=O)NCCC(=O)NCCS
Reaction SMILES (left to right): *N[C@@H](CO)C(*)=O.CCCCCCCCCCCCCC(=O)SCCNC(=O)CCNC(=O)[C@H](O)C(C)(C)COP(=O)([O-])OP(=O)([O-])OC[C@H]1O[C@@H](N2C=NC3=C2N=CN=C3N)[C@H](O)[C@@H]1OP(=O)([O-])[O-]>>*N[C@@H](COC(=O)CCCCCCCCCCCCC)C(*)=O.CC(C)(COP(=O)([O-])OP(=O)([O-])OC[C@H]1O[C@@H](N2C=NC3=C2N=CN=C3N)[C@H](O)[C@@H]1OP(=O)([O-])[O-])[C@@H](O)C(=O)NCCC(=O)NCCS
Status: approved, chemically balanced.

Enzymes curated in Swiss-Prot (4 proteins, 4 organisms):
- Homo sapiens (Human): MBOAT4, Membrane-bound ghrelin O-acyltransferase MBOAT4 (Q96T53; physiological direction left-to-right; experimental; PMID:18443287)
- Danio rerio (Zebrafish) (Brachydanio rerio): mboat4, Membrane-bound ghrelin O-acyltransferase mboat4 (B1Q006; physiological direction left-to-right; by similarity)
- Mus musculus (Mouse): Mboat4, Membrane-bound ghrelin O-acyltransferase MBOAT4 (P0C7A3; physiological direction left-to-right; by similarity)
- Rattus norvegicus (Rat): Mboat4, Membrane-bound ghrelin O-acyltransferase MBOAT4 (B1Q005; physiological direction left-to-right; by similarity)

Literature: PMID:18443287

These participants make up RHEA:68300: L-seryl-[protein] + tetradecanoyl-CoA = O-tetradecanoyl-L-seryl-[protein] + CoA
Gene Ontology function: GO:0016412 serine O-acyltransferase activity
Specific form of: L-seryl-[protein] + a fatty acyl-CoA = O-fatty acyl-L-seryl-[protein] + CoA (RHEA:68272)
